Automatic matches of the figure's words to Homo sapiens gene names (unchecked): FGFR2, FGFR1, FZD7, MUC20, NCAM1, RUNX2, CDH2, BGLAP, CXCR4, FN1, EGFR, ADAM12, CAV2, NIN, DOCK1, PTN

Caption: Direct interaction network models constructed by Pathway Architect analysis of the differentially expressed transcript in the lumbar spine and iliac crest trabecular bone. Up-regulated transcripts are indicated red whilst the down-regulated are shown in green. Arrows link interacting genes and positive (+) and negative (−) associations are marked respectively. Green boxes denote regulation, blue boxes binding and orange circles indicating phosphorylation.
Paper: Skeletal Site-Related Variation in Human Trabecular Bone Transcriptome and Signaling. Satya S. Varanasi, et al. PLoS One. 2010;5(5):e10692. PMC2872667, Figure 3
Pathway figure: Skeletal Site-Related Variation in Human Trabecular Bone Transcriptome and Signaling
